Organism: Homo sapiens
Category: Metabolic

Summary
Metabolites of Carmustine are predicted with biotransformer.

Proteins
Cytochrome P450 3A4 (CYP3A4, P08684)

Compounds and other labels in the diagram
Carmustine; Liver

References
PMID 35536252, PMID 11181494, PMID 3460094, PMID 3267210

Pathway: Carmustine Predicted Metabolism Pathway (SMP0174697)